Caption: The influence of vitamin B1 on the level of oxidative stress (according to [30,40,54]). Thiamine deficiency inhibits PDC activity and contributes to the accumulation of pyruvate and the deficiency of acetyl-CoA. The latter is used to convert oxaloacetate to citrate in the Krebs cycle. Pyruvate accumulation causes activation and stabilization of HIF-1, thereby increasing NF-κB and TNF-α levels and the inflammatory response. Thiamine deficiency also inhibits TKT activity, which, by blocking the supply of non-oxPPP metabolites to ox-PPP, decreases NADPH levels. This NADPH is used to maintain normal GSH and TRX levels, and its deficiency impairs the ability of cells to neutralize ROS and RNS. The decrease in αKGDH activity caused by B1 deficiency limits NADH production, leading to increased ROS and activates eNOS, which increases RNS. Inhibition of 2-HALC activity in the α-oxidation process during vitamin B1 deficiency contributes to the accumulation of phytanic acid, which stimulates eNOS activity, while increasing RNS levels use glutathione reserves. ROS—reactive oxygen species, RNS—reactive nitrogen species, eNOS—endothelial nitric oxide synthase, 2-HACL—2-hydroxyacyl-CoA Lyase, NAD+/NADH—nicotinamide adenine dinucleotide, NADP+/NADPH—nicotinamide adenine dinucleotide phosphate, αKGDH—α-ketoglutarate dehydrogenase, CoA—coenzyme A, acetyl-CoA-acetyl coenzyme A, PDC—pyruvate dehydrogenase, HIF-1—hypoxia-induced factor-1α, NF-κB—nuclear factor kappa-B, TNF-α—tumor necrosis factor-α, GPI—glucose-6-phosphate isomerase, oxPPP—oxidative branch of the pentose–phosphate pathway, Non-oxPPP—non-oxidative branch of the pentose–phosphate pathway, G6PD—glucose-6-phosphate dehydrogenase, 6PGD—6-phosphogluconate dehydrogenase, GR—glutathione reductase, GSH—glutathione, GSSG—glutathione disulfide, TRX—thioredoxin, TRX(ox)—oxidized thioredoxin, TRXR—thioredoxin reductase, TKT—transketolase; Red color—chemical compounds whose deficiency occurs with vitamin B1 deficiency
Paper: Thiamine (Vitamin B1)—An Essential Health Regulator. Julia Kaźmierczak-Barańska, et al. Nutrients. 2025 Jul;17(13). PMC12251314, F3
Pathway figure: Influence of vitamin B1 on the level of oxidative stress (according to [30,40,54])
